Organism: Pseudomonas aeruginosa PAO1
Source: Abasy Atlas
Method: natural decomposition of the regulatory network into locally independent modules

Genes:
- PA2010
- hmgA: homogentisate 1,2-dioxygenase

Regulatory module: Module M8: L-phenylalanine catabolic process
Enriched processes: L-phenylalanine catabolic process (GO:0006559, q = 2.1e-02)
